Organism: Thermosynechococcus vestitus (strain NIES-2133 / IAM M-273 / BP-1)

Sub-pathway: L-methionine from L-homocysteine (MetE route)
Step 1 of 1: 5-methyltetrahydropteroyltriglutamate--homocysteine methyltransferase, gene metE (tlr1090), UniProt Q8DJY0, EC 2.1.1.14
  5-methyltetrahydropteroyltri-L-glutamate + L-homocysteine = tetrahydropteroyltri-L-glutamate + L-methionine [RHEA:21196]
  Cofactors: Zn(2+)
  Evidence for the pathway: by sequence model

Pathway: L-methionine biosynthesis via de novo pathway (amino-acid biosynthesis) in Thermosynechococcus vestitus (strain NIES-2133 / IAM M-273 / BP-1).
